RHEA:73611: dCDP(in) + CTP(out) = dCDP(out) + CTP(in)

Participants:
- dCDP [dCDP(3−)] (inside): CHEBI:58593; formula C9H12N3O10P2, charge -3; SMILES Nc1ccn([C@H]2C[C@H](O)[C@@H](COP(=O)([O-])OP(=O)([O-])[O-])O2)c(=O)n1
- CTP [CTP(4−)] (outside): CHEBI:37563; formula C9H12N3O14P3, charge -4; SMILES Nc1ccn([C@@H]2O[C@H](COP(=O)([O-])OP(=O)([O-])OP(=O)([O-])[O-])[C@@H](O)[C@H]2O)c(=O)n1
- dCDP [dCDP(3−)] (outside): CHEBI:58593; formula C9H12N3O10P2, charge -3; SMILES Nc1ccn([C@H]2C[C@H](O)[C@@H](COP(=O)([O-])OP(=O)([O-])[O-])O2)c(=O)n1
- CTP [CTP(4−)] (inside): CHEBI:37563; formula C9H12N3O14P3, charge -4; SMILES Nc1ccn([C@@H]2O[C@H](COP(=O)([O-])OP(=O)([O-])OP(=O)([O-])[O-])[C@@H](O)[C@H]2O)c(=O)n1
Reaction SMILES (left to right): [H][C@]1(COP(=O)([O-])OP(=O)([O-])[O-])O[C@@]([H])(N2C=CC(N)=NC2=O)C[C@@H]1O.NC1=NC(=O)N([C@@H]2O[C@H](COP(=O)([O-])OP(=O)([O-])OP(=O)([O-])[O-])[C@@H](O)[C@H]2O)C=C1>>[H][C@]1(COP(=O)([O-])OP(=O)([O-])[O-])O[C@@]([H])(N2C=CC(N)=NC2=O)C[C@@H]1O.NC1=NC(=O)N([C@@H]2O[C@H](COP(=O)([O-])OP(=O)([O-])OP(=O)([O-])[O-])[C@@H](O)[C@H]2O)C=C1
Status: approved, transport across a membrane, chemically balanced.

Enzymes curated in Swiss-Prot (2 proteins, 2 organisms):
- Homo sapiens (Human): SLC25A36, Solute carrier family 25 member 36 (Q96CQ1; experimental; PMID:25320081)
- Mus musculus (Mouse): Slc25a36, Solute carrier family 25 member 36 (Q922G0; by similarity)

Literature: PMID:25320081
